A tailoring enzyme of natural product biosynthesis.

Cofactors: NAD, NADP
Reductive cyclization of five-membered ring (ikarugamycin) in polycyclic tetramate macrolactams.

Reaction 1: cyclization, reduction. Reductive cyclization to form a 5-membered ring.
  CCC1C(C)CC2C3C=CC=CC(O)=C4C(=O)NC(CCCNC(=O)C=CC=CC3C=CC12)C4=O => CCC1C(C)CC2C1C=CC1C3CC=CC(=O)NCCCC4NC(=O)C(=C(O)C=CC3CC12)C4=O (Reductive cyclization of preikarugamycin intermediate, leading to ikarugamycin.)
  reaction SMARTS: [#6:1]-[#6:2]-[#6:3]1-[#6:31](-[#6:32])-[#6:30]-[#6:29]2-[#6:4]-1-[#6:5]=[#6:6]-[#6:7]1-[#6:28]-2-[#6:27]=[#6:26]-[#6:25]=[#6:24]-[#6:22](-[#8:23])=[#6:21]2-[#6:33](=[#8:34])-[#6:17](-[#7:18]-[#6:19]-2=[#8:20])-[#6:16]-[#6:15]-[#6:14]-[#7:13]-[#6:12](=[#8:35])-[#6:11]=[#6:10]-[#6:9]=[#6:8]-1>>[#6:1]-[#6:2]-[#6:3]1-[#6:31](-[#6:32])-[#6:30]-[#6:29]2-[#6:4]-1-[#6:5]=[#6:6]-[#6:7]1-[#6:28]-2-[#6:27]-[#6:26]2-[#6:8]-1-[#6:9]-[#6:10]=[#6:11]-[#6:12](=[#8:35])-[#7:13]-[#6:14]-[#6:15]-[#6:16]-[#6:17]1-[#6:33](=[#8:34])-[#6:21](=[#6:22](-[#6:24]=[#6:25]-2)-[#8:23])-[#6:19](=[#8:20])-[#7:18]-1
  evidence: In vitro assay; doi:10.1021/jacs.5c04971

References: doi:10.1021/jacs.5c04971

The enzyme is CftD, Alcohol dehydrogenase/reductase (MITE MITE0000238; uniprot UPI001C74EB65, genpept QWM97865.1).